Possible Homo sapiens genes, matched automatically to the figure's text: DKK1, IRS1, SMAD3, APC, GSK3B, SMAD2, PRDM8, CTNNB1, NAP1L1, MTOR, PRDM5, PRDM11, PRDM14, FOS, JUN, PRDM16, PRDM1, CEBPE, SERPINB2, SKI, PRDM13, INCA1, ADAMTS12

Caption: PRDM proteins participation in signal transduction pathways, proliferation, and gene expression regulation. PRDM proteins play a pivotal role in the transduction of signals that control cell proliferation and differentiation. (A) PRDM1 and PRDM5 antagonize the Wnt/β-catenin pathway. PRDM1 reduces the expression of DKK1 while PRDM5 forms a chromatin complex with CBP, TCF, and β-catenin that prevents Wnt target gene expression. (B) PRDM2/RIZ1 counteracts the insulin-like growth factor-1 (IGF-1) receptor and the downstream signaling component ERK1/2 and AKT. PRDM8 suppresses the PI3K/AKT/mTOR signaling cascade through the regulation of nucleosome assembly protein 1-like 1 (NAP1L1). (C) The PRDM2 gene product, PRDM2a/RIZ1, is a downstream effector of estrogen action and is related to estrogen-regulated cancer cell proliferation. ERα modulates the PRDM2/RIZ isoforms intracellular concentration ratio, by an indirect and selective decrease of RIZ1 expression and a transcriptional activation of RIZ2. (D) TGF-β signaling plays important roles in cytostasis and normal epithelium differentiation, and alterations in TGF-β signaling have been identified in many malignancies. MEL1/PRDM16 interacts with SKI and inhibits TGF-β signaling by stabilizing the inactive Smad3-SKI complex on the promoter of TGF-β target genes. PRDM3 negatively regulates TGF-β signaling through binding and inactivating SMAD3 proteins. (E) PRDM14 binds an intron of NOTCH1 gene and modifies the chromatin structure (H3K4me3) allowing access of the RAG recombinase complex. RAG deletes part of the NOTCH1 promoter and consequently a truncated, ligand-independent Notch1 protein is produced. (F) PRDM3 through its first zinc finger domain, associates and inhibits JNK activity, thus protecting cells from stress-induced cell death that is dependent on JNK activation. Otherwise, PRDM5 upregulates JNK expression. (G) PRDM11 represses the oncogenes Fos and Jun that are frequently induced by aberrant growth factor signaling or oncogenic activation of MAP kinase signaling, such as constitutively active RAS. PRDM3 downregulates SERPIN-B2 gene that might play an important role in enhancing cell proliferation by preventing protection of Rb proteolysis and/or in the suppression of cell differentiation. PRDM13 inhibits cell proliferation by upregulating INCA1, a CDK inhibitor and ADAMTS12, a novel antitumor protease that modulates the extracellular signal-regulated kinase signaling pathway. (H) Hypoxia-induced miR-214 inhibits PRDM16 expression, thus promoting both cell proliferation and migration and enhancing the Warburg effect.
Paper: Multifaceted Role of PRDM Proteins in Human Cancer. Amelia Casamassimi, et al. Int J Mol Sci. 2020 Apr;21(7):2648. PMC7177584, F3
Pathway figure: PRDM proteins participation in signal transduction pathways, proliferation, and gene expression regulation
